Ortholog: nitroreductase
KEGG ortholog K10678
Symbol: nfsA
EC: 1.-.-.-

[Reactions catalysed]
  Trinitrotoluene + 2 NADPH + 2 H+ <=> 4-Hydroxylamino-2,6-dinitrotoluene + 2 NADP+ + H2O (R08014)
  Trinitrotoluene + 2 NADH + 2 H+ <=> 4-Hydroxylamino-2,6-dinitrotoluene + 2 NAD+ + H2O (R08017)
  Trinitrotoluene + 2 NADH + 2 H+ <=> 2-Hydroxylamino-4,6-dinitrotoluene + 2 NAD+ + H2O (R08042)

[Pathways]
  Nitrotoluene degradation (map00633)
  Microbial metabolism in diverse environments (map01120)

[Genes in model organisms]
  Escherichia coli K-12 MG1655: nfsA

[Cross-references]
  COG: COG0778

[References]
  Zenno S et al. Biochemical characterization of NfsA, the Escherichia coli major nitroreductase exhibiting a high amino acid sequence homology to Frp, a Vibrio harveyi flavin oxidoreductase. J Bacteriol 178:4508-14 (1996) PMID:8755878
